Compound: Tetrachlorosalicylanilide
KEGG compound C11274
Also called: 2-Hydroxy-3,4,5,6-tetrachlorobenzanilide

Properties:
  Formula: C13H7Cl4NO2
  Exact mass: 348.9231
  Mol weight: 351.0122

Cross-references:
  CAS: 7426-07-5
  PubChem: 13451
  ChEBI: 9473
  NIKKAJI: J2.773.527D
